Reactions of EC class 2.4.1 outside named pathways (BKMS-react) (part 2 of 7)

- lipopolysaccharide glucosyltransferase II (EC 2.4.1.73): UDP-glucose + lipopolysaccharide = UDP + alpha-D-glucosyl-lipopolysaccharide
   note: natural substrates, generic, polymer
   ids: KEGG R01995; BRENDA BR44246
- phosphopolyprenol glucosyltransferase (EC 2.4.1.78): UDP-glucose + polyprenyl phosphate = UDP + polyprenylphosphate-glucose
   note: natural substrates
   ids: KEGG R03190; BRENDA BR44249
- 3-galactosyl-N-acetylglucosaminide 4-alpha-L-fucosyltransferase (EC 2.4.1.65): GDP-beta-L-fucose + beta-D-galactosyl-(1->3)-N-acetyl-beta-D-glucosaminyl-R = GDP + beta-D-galactosyl-(1->3)-[alpha-L-fucosyl-(1->4)]-N-acetyl-beta-D-glucosaminyl-R
   note: natural substrates, generic
   ids: KEGG R04553; BRENDA BR47478,BS354482,BS434662
- beta-mannosylphosphodecaprenol-mannooligosaccharide 6-mannosyltransferase (EC 2.4.1.199): beta-D-mannosylphosphodecaprenol + (1->6)-alpha-D-mannosyloligosaccharide = decaprenol phosphate + (1->6)-alpha-D-mannosyl-(1->6)-alpha-D-mannosyl-oligosaccharide
   note: natural substrates, generic, polymer
   ids: KEGG R06046; BRENDA BR47520
- N-acetyllactosaminide beta-1,6-N-acetylglucosaminyltransferase (EC 2.4.1.150): UDP-N-acetyl-alpha-D-glucosamine + beta-D-Gal-(1->4)-beta-D-GlcNAc-(1->3)-beta-D-Gal-(1->4)-beta-D-GlcNAc-R = UDP + beta-D-Gal-(1->4)-beta-D-GlcNAc-(1->3)-[beta-D-GlcNAc-(1->6)]-beta-D-Gal-(1->4)-beta-D-GlcNAc-R
   note: natural substrates, generic
   ids: BRENDA BR47551
- hydroxymandelonitrile glucosyltransferase (EC 2.4.1.178): UDP-glucose + 4-hydroxymandelonitrile = UDP + taxiphyllin
   note: natural substrates
   ids: KEGG R02709; BRENDA BR47651
- N-acetyl-beta-D-glucosaminide beta-(1,3)-galactosyltransferase (EC 2.4.1.86): UDP-alpha-D-galactose + N-acetyl-beta-D-glucosaminyl-R = UDP + beta-D-galactosyl-(1->3)-N-acetyl-beta-D-glucosaminyl-R
   note: natural substrates, generic
   ids: BRENDA BR47656
- flavonol 7-O-beta-glucosyltransferase (EC 2.4.1.237): UDP-glucose + a flavonol = UDP + a flavonol 7-O-beta-D-glucoside
   note: natural substrates
   ids: KEGG R07338; BRENDA BR48514,BS380372
- NDP-glucose-starch glucosyltransferase (EC 2.4.1.242): NDP-glucose + [(1->4)-alpha-D-glucosyl]n = NDP + [(1->4)-alpha-D-glucosyl]n+1
   note: natural substrates, polymer, nucleotide
   ids: KEGG R07261; MetaCyc 2.4.1.242-RXN; BRENDA BR48625
- beta-D-galactosyl-(1->4)-L-rhamnose phosphorylase (EC 2.4.1.247): beta-D-galactosyl-(1->4)-L-rhamnose + phosphate = L-rhamnose + alpha-D-galactose 1-phosphate
   note: natural substrates
   ids: MetaCyc RXN-10755; BRENDA BR49041
- protein O-GlcNAc transferase (EC 2.4.1.255): UDP-N-acetyl-alpha-D-glucosamine + [protein]-L-serine = UDP + [protein]-3-O-(N-acetyl-beta-D-glucosaminyl)-L-serine
   note: Within higher eukaryotes post-translational modification of protein serines/threonines with N-acetylglucosamine (O-GlcNAc) is dynamic, inducible and abundant, regulating many cellular processes by interfering with protein phosphorylation. O-GlcNAc transferase (EC 2.4.1.l) transfers GlcNAc onto substrate proteins and |FRAME: RXN-11892 "O-GlcNAcase (EC 3.2.1.d)"| cleaves GlcNAc from the modified proteins.; natural substrates, protein
   ids: MetaCyc RXN-11889; BRENDA BR49230
- GlcA-beta-(1->2)-D-Man-alpha-(1->3)-D-Glc-beta-(1->4)-D-Glc-alpha-1-diphospho-ditrans,octacis-undecaprenol 4-beta-mannosyltransferase (EC 2.4.1.251): GDP-mannose + GlcA-beta-(1->2)-D-Man-alpha-(1->3)-D-Glc-beta-(1->4)-D-Glc-alpha-1-diphospho-ditrans,octacis-undecaprenol = GDP + D-Man-beta-(1->4)- GlcA-beta-(1->2)-D-Man-alpha-(1->3)-D-Glc-beta-(1->4)-D-Glc-alpha-1-diphospho-ditrans,octacis-undecaprenol
   note: natural substrates
   ids: BRENDA BR49254
- protein O-GlcNAc transferase (EC 2.4.1.255): UDP-N-acetyl-alpha-D-glucosamine + [protein]-L-threonine = UDP + [protein]-3-O-(N-acetyl-beta-D-glucosaminyl)-L-threonine
   note: natural substrates, protein
   ids: MetaCyc RXN-11890; BRENDA BR49424
- 3-O-alpha-D-glucosyl-L-rhamnose phosphorylase (EC 2.4.1.282): 3-O-alpha-D-glucopyranosyl-L-rhamnopyranose + phosphate = L-rhamnopyranose + beta-D-glucose 1-phosphate
   note: natural substrates
   ids: MetaCyc RXN-13075; SABIO-RK 14359; BRENDA BR49894
- anthocyanidin 3-O-coumaroylrutinoside 5-O-glucosyltransferase (EC 2.4.1.296): UDP-alpha-D-glucose + an anthocyanidin 3-O-[2-O-(4-coumaroyl)-alpha-L-rhamnosyl-(1->6)-beta-D-glucoside] = UDP + an anthocyanidin 3-O-[2-O-(4-coumaroyl)-alpha-L-rhamnosyl-(1->6)-beta-D-glucoside] 5-O-beta-D-glucoside
   note: natural substrates
   ids: BRENDA BR50419
- UDP-Gal:alpha-D-GlcNAc-diphosphoundecaprenol beta-1,4-galactosyltransferase (EC 2.4.1.304): UDP-alpha-D-galactose + N-acetyl-alpha-D-glucosaminyl-diphospho-ditrans,octacis-undecaprenol = UDP + beta-D-Gal-(1->4)-alpha-D-GlcNAc-diphospho-ditrans,octacis-undecaprenol
   note: natural substrates
   ids: BRENDA BR50653
- protein O-mannose beta-1,4-N-acetylglucosaminyltransferase (EC 2.4.1.312): UDP-N-acetyl-alpha-D-glucosamine + 3-O-(alpha-D-mannosyl)-L-threonyl-[protein] = UDP + 3-O-[N-acetyl-beta-D-glucosaminyl-(1->4)-alpha-D-mannosyl]-L-threonyl-[protein]
   note: natural substrates, protein
   ids: BRENDA BR50799
- protein O-mannose beta-1,3-N-acetylgalactosaminyltransferase (EC 2.4.1.313): UDP-N-acetyl-alpha-D-galactosamine + 3-O-[N-acetyl-beta-D-glucosaminyl-(1->4)-alpha-D-mannosyl]-L-threonyl-[protein] = UDP + 3-O-[N-acetyl-beta-D-galactosaminyl-(1->3)-N-acetyl-beta-D-glucosaminyl-(1->4)-alpha-D-mannosyl]-L-threonyl-[protein]
   note: natural substrates, protein
   ids: BRENDA BR50800
- diglucosyl diacylglycerol synthase (1,6-linking) (EC 2.4.1.315): UDP-alpha-D-glucose + 1,2-diacyl-3-O-[beta-D-glucopyranosyl-(1->6)-O-beta-D-glucopyranosyl]-sn-glycerol = 1,2-diacyl-3-O-[beta-D-glucopyranosyl-(1->6)-beta-D-glucopyranosyl-(1->6)-O-beta-D-glucopyranosyl]-sn-glycerol + UDP
   note: natural substrates, generic
   ids: BRENDA BR50948
- TDP-N-acetylfucosamine:lipid II N-acetylfucosaminyltransferase (EC 2.4.1.325): dTDP-4-acetamido-4,6-dideoxy-alpha-D-galactose + N-acetyl-beta-D-mannosaminouronyl-(1->4)-N-acetyl-alpha-D-glucosaminyl-diphospho-ditrans,octacis-undecaprenol = dTDP + 4-acetamido-4,6-dideoxy-alpha-D-galactosyl-(1->4)-N-acetyl-beta-D-mannosaminouronyl-(1->4)-N-acetyl-alpha-D-glucosaminyl-diphospho-ditrans,octacis-undecaprenol
   note: natural substrates
   ids: BRENDA BR51042
- type 2 galactoside alpha-(1,2)-fucosyltransferase (EC 2.4.1.344): GDP-beta-L-fucose + beta-D-galactosyl-(1->4)-N-acetyl-beta-D-glucosaminyl-R = GDP + alpha-L-fucosyl-(1->2)-beta-D-galactosyl-(1->4)-N-acetyl-beta-D-glucosaminyl-R
   note: natural substrates, generic
   ids: BRENDA BR51967
- mannosyl-N-acetyl-alpha-D-glucosaminyl-diphospho-ditrans,octacis-undecaprenol 3-alpha-mannosyltransferase (EC 2.4.1.349): 2 GDP-alpha-D-mannose + alpha-D-mannosyl-(1->3)-N-acetyl-alpha-D-glucosaminyl-diphospho-ditrans,octacis-undecaprenol = 2 GDP + alpha-D-mannosyl-(1->3)-alpha-D-mannosyl-(1->3)-alpha-D-mannosyl-(1->3)-N-acetyl-alpha-D-glucosaminyl-diphospho-ditrans,octacis-undecaprenol
   note: natural substrates
   ids: BRENDA BR52255
- N-hydroxythioamide S-beta-glucosyltransferase (EC 2.4.1.195): UDP-alpha-D-glucose + an (E)-omega-(methylsulfanyl)alkyl-thiohydroximate = UDP + an aliphatic desulfoglucosinolate
   note: natural substrates, generic
   ids: BRENDA BR52365
- poly(ribitol-phosphate) beta-N-acetylglucosaminyltransferase (EC 2.4.1.355): n UDP-N-acetyl-alpha-D-glucosamine + 4-O-(D-ribitylphospho)n-di[(2R)-1-glycerophospho]-N-acetyl-beta-D-mannosaminyl-(1->4)-N-acetyl-alpha-D-glucosaminyl-diphospho-ditrans,octacis-undecaprenol = n UDP + 4-O-(2-N-acetyl-beta-D-glucosaminyl-D-ribitylphospho)n-di[(2R)-1-glycerophospho]-N-acetyl-beta-D-mannosaminyl-(1->4)-N-acetyl-alpha-D-glucosaminyl-diphospho-ditrans,octacis-undecaprenol
   note: natural substrates, polymer
   ids: BRENDA BR52367
- glucosyl-dolichyl phosphate glucuronosyltransferase (EC 2.4.1.356): UDP-glucuronate + Archaeal dolichyl alpha-D-glucosyl phosphate <=> UDP + Archaeal dolichyl beta-D-glucuronosyl-(1->4)-alpha-D-glucosyl phosphate
   note: natural substrates, polymer
   ids: BRENDA BR52414
- GDP-mannose:di-myo-inositol-1,3'-phosphate beta-1,2-mannosyltransferase (EC 2.4.1.361): 2 GDP-alpha-D-mannose + bis(myo-inositol) 1,3'-phosphate = 2 GDP + 2-O-(beta-D-mannosyl-(1->2)-beta-D-mannosyl)-bis(myo-inositol) 1,3'-phosphate
   note: natural substrates
   ids: BRENDA BR52644
- GDP-mannose:di-myo-inositol-1,3'-phosphate beta-1,2-mannosyltransferase (EC 2.4.1.361): GDP-alpha-D-mannose + 2-O-(beta-D-mannosyl)-bis(myo-inositol) 1,3'-phosphate = GDP + 2-O-(beta-D-mannosyl-(1->2)-beta-D-mannosyl)-bis(myo-inositol) 1,3'-phosphate
   note: natural substrates
   ids: BRENDA BR52646
- alpha-(1->3) branching sucrase (EC 2.4.1.362): sucrose + a (1->6)-alpha-D-glucan = D-fructose + a (1->6)-alpha-D-glucan containing a (1->3)-alpha-D-glucose branch
   note: natural substrates, generic
   ids: BRENDA BR52691,BS448141,BS457267
- alpha-(1->2) branching sucrase (EC 2.4.1.373); alpha-(1->2) branching sucrase (EC 2.4.1.B77): sucrose + a (1->6)-alpha-D-glucan = D-fructose + a (1->6)-alpha-D-glucan containing a (1->2)-alpha-D-glucose branch
   note: natural substrates, generic
   ids: BRENDA BR52858,BS457266
- polymannosyl GlcNAc-diphospho-ditrans,octacis-undecaprenol 2,3-alpha-mannosylpolymerase (EC 2.4.1.371): 2 GDP-alpha-D-mannose + [alpha-D-Man-(1->3)-alpha-D-Man-(1->3)-alpha-D-Man-(1->2)-alpha-D-Man-(1->2)]n-alpha-D-Man-(1->3)-alpha-D-Man-(1->3)-alpha-D-Man-(1->3)-alpha-D-GlcNAc-diphospho-ditrans,octacis-undecaprenol = 2 GDP + alpha-D-Man-(1->2)-alpha-D-Man-(1->2)-[alpha-D-Man-(1->3)-alpha-D-Man-(1->3)-alpha-D-Man-(1->2)-alpha-D-Man-(1->2)]n-alpha-D-Man-(1->3)-alpha-D-Man-(1->3)-alpha-D-Man-(1->3)-alpha-D-GlcNAc-diphospho-ditrans,octacis-undecaprenol
   note: natural substrates, polymer
   ids: BRENDA BR52994
- glucosylgalactose phosphorylase (EC 2.4.1.388): beta-D-Glucosyl-(1->4)-D-galactose + Orthophosphate <=> D-Glucose 1-phosphate + D-Galactose
   note: natural substrates
   ids: MetaCyc RXN-22645; BRENDA BR53424
- hyaluronan synthase (EC 2.4.1.212): UDP-N-acetyl-D-glucosamine + UDP-D-glucuronate = [beta-N-acetyl-D-glucosaminyl(1-4)beta-D-glucuronosyl(1-3)]n + UDP
   note: natural substrates
   ids: KEGG R05327,R06068; SABIO-RK 4935; BRENDA BS260677
- alpha-1,4-glucan-protein synthase (ADP-forming) (EC 2.4.1.113): ADP-glucose + protein = ADP + alpha-D-glucosyl-protein
   note: natural substrates, protein
   ids: KEGG R02420; BRENDA BS321990
- sinapate 1-glucosyltransferase (EC 2.4.1.120); indole-3-acetate beta-glucosyltransferase (EC 2.4.1.121); hydroxycinnamate 4-beta-glucosyltransferase (EC 2.4.1.126); gallate 1-beta-glucosyltransferase (EC 2.4.1.136); isoflavone 7-O-glucosyltransferase (EC 2.4.1.170); cinnamate beta-D-glucosyltransferase (EC 2.4.1.177); phenol beta-glucosyltransferase (EC 2.4.1.35); flavone 7-O-beta-glucosyltransferase (EC 2.4.1.81): UDPalpha-D-glucose + ferulic acid = UDP + 1-O-feruloyl-beta-D-glucose
   note: ec 2.4.1.120 forms only glucose esters   ec 2.4.1.126 forms a mixture of glucose esters and 4-glucosides; natural substrates
   ids: KEGG R08839; SABIO-RK 14464; BRENDA BS322021
- sucrose synthase (EC 2.4.1.13): ADP-glucose + D-fructose = ADP + sucrose
   note: natural substrates
   ids: KEGG R08676; SABIO-RK 12731; BRENDA BS322051
- mannuronan synthase (EC 2.4.1.33): GDP-D-mannuronate + (alginate)n = GDP + (alginate)n+1
   note: C5-epimerization is also required for L-guluronate unit formation (see R08692+R08693); natural substrates, polymer
   ids: KEGG R03129; BRENDA BS322668
- polypeptide N-acetylgalactosaminyltransferase (EC 2.4.1.41): UDP-N-acetyl-D-galactosamine + polypeptide = UDP + N-acetyl-D-galactosaminyl-polypeptide
   note: natural substrates
   ids: KEGG R02183; SABIO-RK 14789,2156; BRENDA BS322773
- poly(ribitol-phosphate) beta-glucosyltransferase (EC 2.4.1.53); poly(ribitol-phosphate) alpha-N-acetylglucosaminyltransferase (EC 2.4.1.70): UDP-D-glucose + poly(ribitol phosphate) = UDP + glucosyl-poly(ribitol phosphate)
   note: natural substrates, generic, polymer
   ids: KEGG R02716,R06181; BRENDA BS322834
- type 1 galactoside alpha-(1,2)-fucosyltransferase (EC 2.4.1.69): GDP-L-fucose + beta-D-galactosyl-R = GDP + alpha-L-fucosyl-1,2-beta-D-galactosyl-R
   note: natural substrates, generic
   ids: KEGG R04081; BRENDA BS322885
- poly(ribitol-phosphate) alpha-N-acetylglucosaminyltransferase (EC 2.4.1.70): UDP-N-acetyl-D-glucosamine + poly(ribitol phosphate) = UDP + N-acetyl-D-glucosaminyl-poly(ribitol phosphate)
   note: natural substrates, generic, polymer
   ids: KEGG R02717,R06182; BRENDA BS322937
- alpha-1,3-mannosyl-glycoprotein 4-beta-N-acetylglucosaminyltransferase (EC 2.4.1.145): UDP-N-acetyl-D-glucosamine + 3-(2-[N-acetyl-beta-D-glucosaminyl]-alpha-D-mannosyl)-beta-D-mannosyl-R = UDP + 3-(2,4-bis[N-acetyl-beta-D-glucosaminyl]-alpha-D-mannosyl)-beta-D-mannosyl-R
   note: natural substrates, generic
   ids: KEGG R04662; BRENDA BS354289
- dolichyl-phosphate-mannose-protein mannosyltransferase (EC 2.4.1.109): dolichyl phosphate D-mannose + protein = dolichyl phosphate + O-D-mannosylprotein
   note: natural substrates, protein
   ids: KEGG R04072; BRENDA BS355199
- N-acetyllactosaminide beta-1,6-N-acetylglucosaminyltransferase (EC 2.4.1.150): UDP-N-acetyl-D-glucosamine + beta-D-galactosyl-1,4-N-acetyl-D-glucosaminyl-R = UDP + N-acetyl-beta-D-glucosaminyl-1,6-beta-D-galactosyl-1,4-N-acetyl-D-glucosaminyl-R
   note: natural substrates, generic
   ids: KEGG R02790; BRENDA BS355376
- N-acetylgalactosaminyl-proteoglycan 3-beta-glucuronosyltransferase (EC 2.4.1.226): UDP-alpha-D-glucuronate + N-acetyl-beta-D-galactosaminyl-(1-4)-beta-D-glucuronosyl-proteoglycan = UDP + beta-D-glucuronosyl-(1-3)-N-acetyl-beta-D-galactosaminyl-(1-4)-beta-D-glucuronosyl-proteoglycan
   note: natural substrates
   ids: KEGG R07336; BRENDA BS370371
- alpha-1,6-mannosyl-glycoprotein 2-beta-N-acetylglucosaminyltransferase (EC 2.4.1.143): UDP-N-acetyl-D-glucosamine + alpha-D-mannosyl-1,6-(N-acetyl-beta-D-glucosaminyl-1,2-alpha-D-mannosyl-1,3)-beta-D-mannosyl-R = UDP + N-acetyl-beta-D-glucosaminyl 1,2-alpha-D-mannosyl-1,6-(N-acetyl-beta-D-glucosaminyl-1,2-alpha-D-mannosyl-1,3)-beta-D-mannosyl-R
   note: natural substrates, generic
   ids: KEGG R04653; BRENDA BS375367
- digalactosyldiacylglycerol synthase (EC 2.4.1.241): UDP-galactose + digalactosyldiacylglycerol = UDP + trigalactosyldiacylglycerol
   note: natural substrates, generic
   ids: KEGG R05080; BRENDA BS377966
- alpha-1,6-mannosyl-glycoprotein 6-beta-N-acetylglucosaminyltransferase (EC 2.4.1.155): UDP-N-acetyl-D-glucosamine + 6-(2-[N-acetyl-beta-D-glucosaminyl]-alpha-D-mannosyl)-beta-D-mannosyl-R = UDP + 6-(2,6-bis[N-acetyl-beta-D-glucosaminyl]-alpha-D-mannosyl)-beta-D-mannosyl-R
   note: natural substrates, generic
   ids: KEGG R04665; BRENDA BS386752
- beta-1,4-mannosyl-glycoprotein 4-beta-N-acetylglucosaminyltransferase (EC 2.4.1.144): UDP-N-acetyl-D-glucosamine + beta-D-mannosyl-R = UDP + 4-(N-acetyl-beta-D-glucosaminyl)-beta-D-mannosyl-R
   note: natural substrates, generic
   ids: KEGG R07259; BRENDA BS386753
- flavonol-3-O-glucoside L-rhamnosyltransferase (EC 2.4.1.159); hesperetin 7-O-glucoside 6''-O-rhamnosyltransferase (EC 2.4.1.B53): UDP-L-rhamnose + kaempferol 3-O-beta-D-glucoside = UDP + kaempferol 3-O-[alpha-L-rhamnosyl-(1->6)-beta-D-glucoside]
   note: natural substrates
   ids: BRENDA BS424290
- beta-1,4-mannooligosaccharide phosphorylase (EC 2.4.1.319): beta-D-mannopyranosyl-(1->4)-beta-D-mannopyranosyl-(1->4)-D-mannopyranose + phosphate = beta-D-mannopyranosyl-(1->4)-D-mannopyranose + alpha-D-mannose 1-phosphate
   note: natural substrates, generic, polymer
   ids: BRENDA BS426019
- alpha-1,6-mannosyl-glycoprotein 4-beta-N-acetylglucosaminyltransferase (EC 2.4.1.201): UDP-N-acetyl-D-glucosamine + 2,6-bis(N-acetyl-beta-D-glucosaminyl)-alpha-D-mannosyl-R = UDP + 2,4,6-tris(N-acetyl-beta-D-glucosaminyl)-alpha-D-mannosyl-R
   note: natural substrates, generic
   ids: KEGG R04642; BRENDA BS434887
- limonoid glucosyltransferase (EC 2.4.1.210): UDP-glucose + limonoate A-ring-lactone = UDP + limonin 17-beta-D-glucoside
   note: natural substrates
   ids: KEGG R08859; BRENDA BS435969
- delphinidin 3',5'-O-glucosyltransferase (EC 2.4.1.249): 2 UDP-glucose + delphinidin 3-O-(6''-O-malonyl)-beta-D-glucoside = 2 UDP + delphinidin 3-O-(6''-O-malonyl)-beta-D-glucoside-3',5'-di-O-beta-D-glucoside
   note: natural substrates
   ids: MetaCyc RXN-13411; BRENDA BS457056
- 2,1-fructan:2,1-fructan 1-fructosyltransferase (EC 2.4.1.100): (2,1-beta-D-Fructosyl)n(m) + (2,1-beta-D-Fructosyl)n(n) <=> (2,1-beta-D-Fructosyl)n(m-1) + (2,1-beta-D-Fructosyl)n(n+1)
   note: Note that the reaction as shown is incorrect, due to limitations in the display software. The first product should state (n-1) for the number of fructosyl residues.; natural substrates
   ids: KEGG R04193,R06183; MetaCyc 2.4.1.100-RXN
- mannotetraose 2-alpha-N-acetylglucosaminyltransferase (EC 2.4.1.138): UDP-N-acetyl-alpha-D-glucosamine + 1,3-alpha-D-Mannosyl-1,2-alpha-D-mannosyl-1,2-alpha-D-mannosyl-D-mannose <=> UDP + 1,3-alpha-D-Mannosyl-(1,2-N-acetyl-alpha-D-glucosaminyl)-1,2-alpha-D-mannosyl-1,2-alpha-D-mannosyl-D-mannose
   note: natural substrates
   ids: KEGG R04619,R06014; MetaCyc 2.4.1.138-RXN
- heteroglycan alpha-mannosyltransferase (EC 2.4.1.48): GDP-mannose + Heteroglycan <=> GDP + 2-alpha-D-Mannosylheteroglycan
   note: also mannosylating at 3-position (see R03769); natural substrates
   ids: KEGG R03768; MetaCyc 2.4.1.48-RXN
- heteroglycan alpha-mannosyltransferase (EC 2.4.1.48): GDP-mannose + Heteroglycan <=> GDP + 3-alpha-D-Mannosylheteroglycan
   note: also mannosylating at 2-position (see R03768); natural substrates
   ids: KEGG R03769; MetaCyc RXN-7992
- lipopolysaccharide 3-alpha-galactosyltransferase (EC 2.4.1.44): UDP-galactose + lipopolysaccharide = UDP + 1,3-alpha-D-galactosyl-lipopolysaccharide
   note: natural substrates
   ids: SABIO-RK 2036; BRENDA BS322798
- sterol 3beta-glucosyltransferase (EC 2.4.1.173): UDP-glucose + cholesterol = UDP + cholesterol 3-beta-D-glucoside
   note: natural substrates
   ids: SABIO-RK 10334; BRENDA BS354595
- sterol 3beta-glucosyltransferase (EC 2.4.1.173): UDP-glucose + stigmasterol = UDP + stigmasterol 3-beta-D-glucoside
   note: natural substrates
   ids: SABIO-RK 10360; BRENDA BS354597
- glucuronosyltransferase (EC 2.4.1.17): UDP-glucuronic acid + bilirubin = UDP + bilirubin-glucuronoside
   note: natural substrates
   ids: SABIO-RK 14068; BRENDA BS386745
- protein N-acetylglucosaminyltransferase (EC 2.4.1.94): UDP-N-acetyl-alpha-D-glucosamine + Protein asparagine <=> UDP + 4-N-(N-Acetyl-D-glucosaminyl)-protein
   note: natural substrates, protein
   ids: KEGG R00417
- (N-acetylneuraminyl)-galactosylglucosylceramide N-acetylgalactosaminyltransferase (EC 2.4.1.92): UDP-N-acetyl-D-galactosamine + Lactosylceramide <=> UDP + GA2
   note: natural substrates, generic
   ids: KEGG R03490
- glucomannan 4-beta-mannosyltransferase (EC 2.4.1.32): GDP-mannose + Glucomannan <=> GDP + Glucomannan longer by one mannose unit
   note: natural substrates, polymer
   ids: KEGG R03829
- tRNA-queuosine alpha-mannosyltransferase (EC 2.4.1.110): GDP-mannose + Queuosine in tRNA(Asp) <=> GDP + O-4''-alpha-D-Mannosylqueuosine in tRNA(Asp)
   note: natural substrates, nucleotide
   ids: KEGG R04082
- polygalacturonate 4-alpha-galacturonosyltransferase (EC 2.4.1.43): UDP-D-galacturonate + Pectate <=> UDP + Pectate
   note: natural substrates
   ids: KEGG R04343
- peptidoglycan glycosyltransferase (EC 2.4.1.129): Undecaprenyl-diphospho-N-acetylmuramoyl-(N-acetylglucosamine)-L-alanyl-D-glutamyl-meso-2,6-diaminopimeloyl-D-alanyl-D-alanine + [GlcNAc-(1->4)-Mur2Ac(oyl-L-Ala-g-D-Glu-A2pm-D-Ala-D-Ala)]n-diphosphoundecaprenol <=> di-trans,poly-cis-Undecaprenyl diphosphate + [GlcNAc-(1->4)-Mur2Ac(oyl-L-Ala-g-D-Glu-A2pm-D-Ala-D-Ala)]n-diphosphoundecaprenol
   note: natural substrates, generic, polymer
   ids: KEGG R04519
- N-acetylneuraminylgalactosylglucosylceramide beta-1,4-N-acetylgalactosaminyltransferase (EC 2.4.1.165): UDP-N-acetyl-D-galactosamine + GM3 <=> UDP + N-Acetyl-D-galactosaminyl-1,4-beta-N-acetylneuraminyl-2,3-alpha-D-galactosyl-1,4-beta-D-glucosylceramide
   note: natural substrates, generic
   ids: KEGG R04615
- beta-1,3-galactosyl-O-glycosyl-glycoprotein beta-1,3-N-acetylglucosaminyltransferase (EC 2.4.1.146): UDP-N-acetyl-alpha-D-glucosamine + beta-D-Galactosyl-1,3-(N-acetyl-beta-D-glucosaminyl-1,6)-N-acetyl-D-galactosaminyl-R <=> UDP + N-Acetyl-beta-D-glucosaminyl-1,3-beta-D-galactosyl-1,3-(N-acetyl-beta-D-glucosaminyl-1,6)-N-acetyl-D-galactosaminyl-R
   note: natural substrates, generic
   ids: KEGG R04636
- N-acetyllactosaminide beta-1,6-N-acetylglucosaminyltransferase (EC 2.4.1.150): UDP-N-acetyl-alpha-D-glucosamine + beta-D-Galactosyl-(1->4)-N-acetyl-beta-D-glucosaminyl-(1->3)-beta-D-galactosyl-(1->4)-beta-D-glucosyl-(1<->1)-ceramide <=> UDP + N-Acetyl-D-glucosaminyl-1,6-beta-D-galactosyl-1,4-N-acetyl-beta-D-glucosaminyl-1,3-beta-D-galactosyl-1,4-beta-D-glucosylceramide
   note: natural substrates, generic
   ids: KEGG R04654
- hydroxymandelonitrile glucosyltransferase (EC 2.4.1.178); linamarin synthase (EC 2.4.1.63); cyanohydrin beta-glucosyltransferase (EC 2.4.1.85): UDP-glucose + Cyanohydrin <=> Cyanoglycoside + UDP
   note: natural substrates
   ids: KEGG R04948
- GDP-Man:Man1GlcNAc2-PP-dolichol alpha-1,3-mannosyltransferase (EC 2.4.1.132): GDP-mannose + beta-D-Mannosyldiacetylchitobiosyldiphosphodolichol <=> GDP + alpha-D-Mannosyl-beta-D-mannosyl-diacetylchitobiosyldiphosphodolichol
   note: natural substrates, polymer
   ids: KEGG R05002
- ganglioside galactosyltransferase (EC 2.4.1.62): UDP-alpha-D-galactose + GA2 <=> UDP + GA1
   note: natural substrates
   ids: KEGG R05111
- beta-1,3-galactosyl-O-glycosyl-glycoprotein beta-1,3-N-acetylglucosaminyltransferase (EC 2.4.1.146): UDP-N-acetyl-D-glucosamine + beta-D-GlcNAc-(1->6)-[beta-D-Gal-(1->3)]-alpha-D-GalNAc-1-Ser/Thr <=> UDP + beta-D-GlcNAc-(1->3)-beta-D-Gal-(1->3)-[beta-D-GlcNAc-(1->6)]-D-GalNAc
   note: natural substrates, generic
   ids: KEGG R05901
- N-acetylgalactosaminyl-proteoglycan 3-beta-glucuronosyltransferase (EC 2.4.1.226): UDP-D-glucuronate + beta-D-GalNAc-(1->4)-beta-D-GlcA-(1->3)-beta-D-GalNAc-(1->4)-beta-D-GlcA-(1->3)-beta-D-Gal-(1->3)-beta-D-Gal-(1->4)-beta-D-Xyl-1-Ser <=> UDP + beta-D-GlcA-(1->3)-beta-D-GalNAc-(1->4)-beta-D-GlcA-(1->3)-beta-D-GalNAc-(1->4)-beta-D-GlcA-(1->3)-beta-D-Gal-(1->3)-beta-D-Gal-(1->4)-D-Xyl
   note: natural substrates
   ids: KEGG R05933
- glucuronosyl-N-acetylgalactosaminyl-proteoglycan 4-beta-N-acetylgalactosaminyltransferase (EC 2.4.1.175): UDP-N-acetyl-D-galactosamine + beta-D-GlcA-(1->3)-beta-D-GalNAc-(1->4)-beta-D-GlcA-(1->3)-beta-D-GalNAc-(1->4)-beta-D-GlcA-(1->3)-beta-D-Gal-(1->3)-beta-D-Gal-(1->4)-D-Xyl <=> UDP + beta-D-GalNAc-(1->4)-beta-D-GlcA-(1->3)-beta-D-GalNAc-(1->4)-beta-D-GlcA-(1->3)-beta-D-GalNAc-(1->4)-beta-D-GlcA-(1->3)-beta-D-Gal-(1->3)-beta-D-Gal-(1->4)-beta-D-Xyl-1-Ser
   note: natural substrates
   ids: KEGG R05934
- N-acetylneuraminylgalactosylglucosylceramide beta-1,4-N-acetylgalactosaminyltransferase (EC 2.4.1.165): UDP-N-acetyl-D-galactosamine + GM3 <=> UDP + beta-D-GalNAc-(1->4)-alpha-Neu5Ac-(2->3)-beta-D-Gal-(1->4)-beta-D-Glc-1-Cer
   note: natural substrates, generic
   ids: KEGG R06011
- N-acetyllactosaminide beta-1,6-N-acetylglucosaminyltransferase (EC 2.4.1.150): UDP-N-acetyl-D-glucosamine + Paragloboside <=> UDP + beta-D-GlcNAc-(1->6)-beta-D-Gal-(1->4)-beta-D-GlcNAc-(1->3)-beta-D-Gal-(1->4)-beta-D-Glc-1-Cer
   note: natural substrates, generic
   ids: KEGG R06013
- glycoprotein 3-alpha-L-fucosyltransferase (EC 2.4.1.214): GDP-L-fucose + beta-D-GlcNAc-(1->2)-alpha-D-Man-(1->6)-[beta-D-GlcNAc-(1->2)-alpha-D-Man-(1->3)]-beta-D-Man-(1->4)-beta-D-GlcNAc-(1->4)-beta-D-GlcNAc-1-Asn <=> GDP + beta-D-GlcNAc-(1->2)-alpha-D-Man-(1->6)-[beta-D-GlcNAc-(1->2)-alpha-D-Man-(1->3)]-beta-D-Man-(1->4)-beta-D-GlcNAc-(1->4)-[alpha-L-Fuc-(1->3)]-beta-D-GlcNAc-1-Asn
   note: natural substrates
   ids: KEGG R06015
- polygalacturonate 4-alpha-galacturonosyltransferase (EC 2.4.1.43): Pectic acid(n) + UDP-D-galacturonate <=> Pectic acid(n+1) + UDP
   note: natural substrates
   ids: KEGG R06072
- beta-mannosylphosphodecaprenol-mannooligosaccharide 6-mannosyltransferase (EC 2.4.1.199): beta-D-Mannosylphosphodecaprenol + 1,6-alpha-D-Mannosyloligosaccharide(n) <=> Decaprenol phosphate + 1,6-alpha-D-Mannosyloligosaccharide(n+1)
   note: natural substrates
   ids: KEGG R06074
- undecaprenyldiphospho-muramoylpentapeptide beta-N-acetylglucosaminyltransferase (EC 2.4.1.227): D-Ala-D-Ala-Lys-D-Glu-Ala-3-alpha-MurNAc-1-PP-Und + UDP-N-acetyl-D-glucosamine <=> D-Ala-D-Ala-Lys-D-Glu-Ala-3-[beta-D-GlcNAc-(1->4)]-alpha-MurNAc-1-PP-Und + UDP
   note: natural substrates
   ids: KEGG R06172
- peptidoglycan glycosyltransferase (EC 2.4.1.129): D-Ala-D-Ala-A2pm-gamma-D-Glu-Ala-3-[beta-D-GlcNAc-(1->4)]-alpha-MurNAc-1-PP-Und + [4)-beta-D-GlcNAc-(1->4)-[D-Ala-D-Ala-A2pm-gamma-D-Glu-Ala-3]-MurNAc-(1->]n-1-PP-Und(n) <=> di-trans,poly-cis-Undecaprenyl diphosphate + [4)-beta-D-GlcNAc-(1->4)-[D-Ala-D-Ala-A2pm-gamma-D-Glu-Ala-3]-MurNAc-(1->]n-1-PP-Und(n+1)
   note: natural substrates, generic, polymer
   ids: KEGG R06177
-  (EC 2.4.1): GDP-D-mannose + [4)-beta-D-Man-(1->]n(n) <=> GDP + [4)-beta-D-Man-(1->]n(n+1)
   note: natural substrates
   ids: KEGG R06213
- alpha,alpha-trehalose-phosphate synthase (UDP-forming) (EC 2.4.1.15): UDP-D-glucose + alpha-D-Glucose 6-phosphate <=> UDP + Trehalose 6-phosphate
   note: natural substrates
   ids: KEGG R06226
- polygalacturonate 4-alpha-galacturonosyltransferase (EC 2.4.1.43): n UDP-D-galacturonate <=> n UDP + Pectin
   note: natural substrates
   ids: KEGG R06278
- initiation-specific alpha-1,6-mannosyltransferase (EC 2.4.1.232): GDP-D-mannose + alpha-D-Man-(1->2)-alpha-D-Man-(1->6)-[alpha-D-Man-(1->2)-alpha-D-Man-(1->3)]-alpha-D-Man-(1->6)-[alpha-D-Man-(1->2)-alpha-D-Man-(1->2)-alpha-D-Man-(1->3)]-beta-D-Man-(1->4)-beta-D-GlcNAc-(1->4)-beta-D-GlcNAc-1-Asn <=> GDP + alpha-D-Man-(1->2)-alpha-D-Man-(1->6)-[alpha-D-Man-(1->3)]-alpha-D-Man-(1->6)-[alpha-D-Man-(1->2)-alpha-D-Man-(1->2)-alpha-D-Man-(1->3)]-beta-D-Man-(1->4)-beta-D-GlcNAc-(1->4)-beta-D-GlcNAc-1-Asn
   note: natural substrates
   ids: KEGG R06986
-  (EC 2.4.1): beta-D-Gal-(1->4)-beta-D-GlcNAc-(1->6)-[beta-D-Gal-(1->3)]-D-GalNAc + 2 UDP-N-acetyl-D-glucosamine <=> alpha-D-GlcNAc-(1->4)-beta-D-Gal-(1->4)-beta-D-GlcNAc-(1->6)-[alpha-D-GlcNAc-(1->4)-beta-D-Gal-(1->3)]-D-GalNAc + 2 UDP
   note: natural substrates
   ids: KEGG R07131
- alpha-1,6-mannosyl-glycoprotein 2-beta-N-acetylglucosaminyltransferase (EC 2.4.1.143): UDP-N-acetyl-alpha-D-glucosamine + 6-(alpha-D-Mannosyl)-beta-D-mannosyl-R <=> UDP + 6-(2-[N-Acetyl-beta-D-glucosaminyl]-alpha-D-mannosyl)-beta-D-mannosyl-R
   note: natural substrates, generic
   ids: KEGG R07258
- delphinidin 3,5-di-O-glucoside 3'-O-glucosyltransferase (EC 2.4.1.238): UDP-glucose + Anthocyanin <=> UDP + Anthocyanin 3'-O-beta-D-glucoside
   note: natural substrates
   ids: KEGG R07266
-  (EC 2.4.1): UDP-N-acetyl-D-galactosamine + Sda antigen - related compound <=> UDP + Sda antigen
   note: natural substrates, protein
   ids: KEGG R07609
- N-acetyl-beta-glucosaminyl-glycoprotein 4-beta-N-acetylgalactosaminyltransferase (EC 2.4.1.244): UDP-N-acetyl-D-galactosamine + beta-D-GlcNAc-(1->2)-alpha-D-Man-(1->6)-[beta-D-GlcNAc-(1->2)-alpha-D-Man-(1->3)]-beta-D-Man-(1->4)-beta-D-GlcNAc-(1->4)-D-GlcNAc <=> UDP + beta-D-GalNAc-(1->4)-beta-D-GlcNAc-(1->2)-alpha-D-Man-(1->3)-[beta-D-GlcNAc-(1->2)-alpha-D-Man-(1->6)]-beta-D-Man-(1->4)-beta-D-GlcNAc-(1->4)-D-GlcNAc
   note: natural substrates
   ids: KEGG R07610
- N-acetyl-beta-glucosaminyl-glycoprotein 4-beta-N-acetylgalactosaminyltransferase (EC 2.4.1.244): UDP-N-acetyl-D-galactosamine + beta-D-GalNAc-(1->4)-beta-D-GlcNAc-(1->2)-alpha-D-Man-(1->3)-[beta-D-GlcNAc-(1->2)-alpha-D-Man-(1->6)]-beta-D-Man-(1->4)-beta-D-GlcNAc-(1->4)-D-GlcNAc <=> UDP + beta-D-GalNAc-(1->4)-beta-D-GlcNAc-(1->2)-alpha-D-Man-(1->6)-[beta-D-GalNAc-(1->4)-beta-D-GlcNAc-(1->2)-alpha-D-Man-(1->3)]-beta-D-Man-(1->4)-beta-D-GlcNAc-(1->4)-D-GlcNAc
   note: natural substrates
   ids: KEGG R07611
- protein O-mannose beta-1,3-N-acetylgalactosaminyltransferase (EC 2.4.1.313): UDP-N-acetyl-D-galactosamine + beta-D-GlcNAc-(1->6)-[beta-D-Gal-(1->3)]-alpha-D-GalNAc-1-Ser/Thr <=> UDP + beta-D-GalNAc-(1->3)-beta-D-GlcNAc-(1->6)-[beta-D-Gal-(1->3)]-alpha-D-GalNAc-1-Ser/Thr
   note: natural substrates, generic
   ids: KEGG R07614
-  (EC 2.4.1): UDP-N-acetyl-D-galactosamine + beta-D-Gal-(1->4)-beta-D-GlcNAc6S-(1->3)-beta-D-Gal-(1->4)-D-GlcNAc-6-S <=> UDP + beta-D-GlcNAc-(1->3)-beta-D-Gal-(1->4)-beta-D-GlcNAc6S-(1->3)-beta-D-Gal-(1->4)-D-GlcNAc-6-S
   note: natural substrates
   ids: KEGG R07615
-  (EC 2.4.1): UDP-N-acetyl-D-galactosamine + beta-D-Gal-(1->4)-beta-D-GlcNAc6S-(1->3)-beta-D-Gal6S-(1->4)-D-GlcNAc-6-S <=> UDP + beta-D-GlcNAc-(1->3)-beta-D-Gal-(1->4)-beta-D-GlcNAc6S-(1->3)-beta-D-Gal6S-(1->4)-D-GlcNAc-6-S
   note: natural substrates
   ids: KEGG R07616
-  (EC 2.4.1): UDP-D-galactose + beta-D-GlcNAc-(1->6)-[beta-D-Gal-(1->3)]-alpha-D-GalNAc-1-Ser/Thr <=> UDP + beta-D-Gal-(1->4)-beta-D-GlcNAc-(1->6)-[beta-D-Gal-(1->3)]-alpha-D-GalNAc-1-Ser/Thr
   note: natural substrates, generic
   ids: KEGG R07617
-  (EC 2.4.1): UDP-N-acetyl-D-glucosamine + alpha-D-Man-1-Ser/Thr <=> UDP + beta-D-GlcNAc-(1->2)-alpha-D-Man-1-Ser/Thr
   note: natural substrates
   ids: KEGG R07619
-  (EC 2.4.1): UDP-N-acetyl-D-glucosamine + beta-D-GlcNAc-(1->2)-alpha-D-Man-1-Ser/Thr <=> UDP + beta-D-GlcNAc-(1->6)-[beta-D-GlcNAc-(1->2)]-alpha-D-Man-1-Ser/Thr
   note: natural substrates
   ids: KEGG R07621
-  (EC 2.4.1): UDP-N-acetyl-D-glucosamine + beta-D-GlcNAc-(1->2)-alpha-D-Man-(1->6)-[beta-D-GlcNAc-(1->2)-alpha-D-Man-(1->3)]-beta-D-Man-(1->4)-beta-D-GlcNAc-(1->4)-beta-D-GlcNAc-1-Asn <=> UDP + beta-D-GlcNAc-(1->6)-[beta-D-GlcNAc-(1->2)]-alpha-D-Man-(1->6)-[beta-D-GlcNAc-(1->2)-alpha-D-Man-(1->3)]-beta-D-Man-(1->4)-beta-D-GlcNAc-(1->4)-beta-D-GlcNAc-1-Asn
   note: natural substrates
   ids: KEGG R07622
-  (EC 2.4.1): UDP-N-acetyl-D-glucosamine + beta-D-GlcNAc-(1->2)-alpha-D-Man-(1->6)-[beta-D-GlcNAc-(1->2)-alpha-D-Man-(1->3)]-beta-D-Man-(1->4)-beta-D-GlcNAc-(1->4)-beta-D-GlcNAc-1-Asn <=> UDP + beta-D-GlcNAc-(1->2)-alpha-D-Man-(1->6)-[beta-D-GlcNAc-(1->6)-[beta-D-GlcNAc-(1->2)]-alpha-D-Man-(1->3)]-beta-D-Man-(1->4)-beta-D-GlcNAc-(1->4)-beta-D-GlcNAc-1-Asn
   note: natural substrates
   ids: KEGG R07623
-  (EC 2.4.1): UDP-N-acetyl-D-glucosamine + beta-D-GlcNAc-(1->6)-[beta-D-GlcNAc-(1->2)]-alpha-D-Man-(1->6)-[beta-D-GlcNAc-(1->2)-alpha-D-Man-(1->3)]-beta-D-Man-(1->4)-beta-D-GlcNAc-(1->4)-beta-D-GlcNAc-1-Asn <=> UDP + beta-D-GlcNAc-(1->6)-[beta-D-GlcNAc-(1->2)]-alpha-D-Man-(1->6)-[beta-D-GlcNAc-(1->6)-[beta-D-GlcNAc-(1->2)]-alpha-D-Man-(1->3)]-beta-D-Man-(1->4)-beta-D-GlcNAc-(1->4)-beta-D-GlcNAc-1-Asn
   note: natural substrates
   ids: KEGG R07624
-  (EC 2.4.1): UDP-N-acetyl-D-glucosamine + beta-D-GlcNAc-(1->2)-alpha-D-Man-(1->6)-[beta-D-GlcNAc-(1->6)-[beta-D-GlcNAc-(1->2)]-alpha-D-Man-(1->3)]-beta-D-Man-(1->4)-beta-D-GlcNAc-(1->4)-beta-D-GlcNAc-1-Asn <=> UDP + beta-D-GlcNAc-(1->6)-[beta-D-GlcNAc-(1->2)]-alpha-D-Man-(1->6)-[beta-D-GlcNAc-(1->6)-[beta-D-GlcNAc-(1->2)]-alpha-D-Man-(1->3)]-beta-D-Man-(1->4)-beta-D-GlcNAc-(1->4)-beta-D-GlcNAc-1-Asn
   note: natural substrates
   ids: KEGG R07625
- hydroxycinnamate 4-beta-glucosyltransferase (EC 2.4.1.126): UDP-glucose + Sinapate <=> UDP + 4-O-beta-D-Glucosyl-sinapate
   note: natural substrates
   ids: KEGG R08533
- N-hydroxythioamide S-beta-glucosyltransferase (EC 2.4.1.195): Thiohydroximic acid + UDP-glucose <=> desulfo-Glucosinolate + UDP
   note: general reaction (see R03213, R08164, R08661 and R08668); natural substrates
   ids: KEGG R08687
- glucuronosyltransferase (EC 2.4.1.17): 4-(Methylnitrosamino)-1-(3-pyridyl)-1-butanol + UDP-glucuronate <=> 4-(Methylnitrosamino)-1-(3-pyridyl)-1-butanol glucuronide + UDP
   note: natural substrates
   ids: 
- glucuronosyltransferase (EC 2.4.1.17): 4-(Methylnitrosamino)-1-(3-pyridyl)-1-butanol + UDP-glucuronate <=> NNAL-N-glucuronide + UDP
   note: natural substrates
   ids: 
-  (EC 2.4.1): Quercitrin + UDP-glucose <=> Quercetin 3-O-rhamnoside 7-O-glucoside + UDP
   note: natural substrates
   ids: 
- N-acetylglucosaminyl-proteoglycan 4-beta-glucuronosyltransferase (EC 2.4.1.225): alpha-D-GlcNAc-(1->4)-beta-D-GlcA-(1->4)-alpha-D-GlcNAc-(1->4)-beta-D-GlcA-(1->3)-beta-D-Gal-(1->3)-beta-D-Gal-(1->4)-beta-D-Xyl-1-Ser + UDP-D-glucuronate <=> beta-D-GlcA-(1->4)-alpha-D-GlcNAc-(1->4)-beta-D-GlcA-(1->4)-alpha-D-GlcNAc-(1->4)-beta-D-GlcA-(1->3)-beta-D-Gal-(1->3)-beta-D-Gal-(1->4)-beta-D-Xyl-1-Ser + UDP
   note: natural substrates
   ids: 
- glucuronosyl-N-acetylglucosaminyl-proteoglycan 4-alpha-N-acetylglucosaminyltransferase (EC 2.4.1.224): beta-D-GlcA-(1->4)-alpha-D-GlcNAc-(1->4)-beta-D-GlcA-(1->4)-alpha-D-GlcNAc-(1->4)-beta-D-GlcA-(1->3)-beta-D-Gal-(1->3)-beta-D-Gal-(1->4)-beta-D-Xyl-1-Ser + UDP-N-acetyl-D-glucosamine <=> alpha-D-GlcNAc-(1->4)-beta-D-GlcA-(1->4)-alpha-D-GlcNAc-(1->4)-beta-D-GlcA-(1->4)-alpha-D-GlcNAc-(1->4)-beta-D-GlcA-(1->3)-beta-D-Gal-(1->3)-beta-D-Gal-(1->4)-beta-D-Xyl-1-Ser + UDP
   note: natural substrates
   ids: 
- anthocyanin 3-O-sambubioside 5-O-glucosyltransferase (EC 2.4.1.295): Delphinidin 3-O-beta-D-sambubioside + UDP-glucose <=> Delphinidin 5-O-beta-D-glucoside 3-O-beta-D-sambubioside + UDP
   note: natural substrates
   ids: 
- cyanidin 3-O-glucoside 5-O-glucosyltransferase (acyl-glucose) (EC 2.4.1.299): Pelargonidin 3-O-glucoside + 1-O-Sinapoyl-beta-D-glucose <=> Pelargonin + Sinapate
   note: natural substrates
   ids: